Curated chemical-gene interactions, Comparative Toxicogenomics Database
Organism: Rattus norvegicus

Interactions in context:
- Lipopolysaccharides inhibits the reaction [the compound results in increased expression of NOS2 protein] (PMID 12527339)

Compound: 1-naphthylethyl-6,7-dihydroxy-1,2,3,4-tetrahydroisoquinoline (MeSH C471009)
